3-hydro-2,2,5,6-tetramethylpyrazine
Homo sapiens, Comparative Toxicogenomics Database, MeSH C000598211

3-hydro-2,2,5,6-tetramethylpyrazine results in increased expression of protein:
- ATF4, DDIT3 (PMID 38945842)

3-hydro-2,2,5,6-tetramethylpyrazine results in increased phosphorylation of protein:
- EIF2AK3, ERN1 (PMID 38945842)

3-hydro-2,2,5,6-tetramethylpyrazine results in increased abundance of protein:
- SQSTM1 (PMID 38945842)

Interactions in context:
- 3-hydro-2,2,5,6-tetramethylpyrazine inhibits the reaction [Lipopolysaccharides results in increased expression of CCL2 mRNA] (PMID 36047112)
- 3-hydro-2,2,5,6-tetramethylpyrazine inhibits the reaction [Lipopolysaccharides results in increased expression of IL6 mRNA] (PMID 36047112)
- 3-hydro-2,2,5,6-tetramethylpyrazine results in increased lipidation of and results in increased localization of MAP1LC3B protein (PMID 38945842)
- 3-hydro-2,2,5,6-tetramethylpyrazine inhibits the reaction [Lipopolysaccharides results in increased expression of MYD88 protein] (PMID 32612008)
- 3-hydro-2,2,5,6-tetramethylpyrazine inhibits the reaction [Lipopolysaccharides results in increased phosphorylation of NFKBIA protein] (PMID 32612008)
- [3-hydro-2,2,5,6-tetramethylpyrazine co-treated with Lipopolysaccharides] results in decreased phosphorylation of RELA protein (PMID 32612008)
- 3-hydro-2,2,5,6-tetramethylpyrazine inhibits the reaction [Lipopolysaccharides results in increased expression of and affects the localization of RELA protein] (PMID 32612008)
- 3-hydro-2,2,5,6-tetramethylpyrazine inhibits the reaction [Lipopolysaccharides results in increased expression of TLR4 protein] (PMID 32612008)

Effects on cell and tissue processes:
- 3-hydro-2,2,5,6-tetramethylpyrazine results in decreased cellular metabolic process, in Hep G2 Cells (PMID 32612008)
- 3-hydro-2,2,5,6-tetramethylpyrazine results in increased negative regulation of autophagy, in Hep G2 Cells (PMID 38945842)
